Pyrimidine metabolism (UMP biosynthesis) in Acetobacter tropicalis
Subsystem of Ankrah2021 - Genome scale metabolic model of Drosophila gut microbe Acetobacter tropicalis (BioModels MODEL2002040004), a genome-scale metabolic model of Acetobacter tropicalis. It holds 6 reactions and 8 genes.

1. Aspartate carbamoyltransferase, EC 2.1.3.2
   L-Aspartate + Carbamoyl phosphate -> N-Carbamoyl-L-aspartate + H+ + Phosphate  (cytoplasm)
   Genes: AtDm6_1398

2. Dihydroorotase, EC 3.5.2.3
   N-Carbamoyl-L-aspartate + H+ <-> (S)-Dihydroorotate + H2O  (cytoplasm)
   Genes: AtDm6_2187 or AtDm6_1399 or AtDm6_2773

3. Dihydoorotic acid dehydrogenase (quinone8), EC 1.3.98.1
   (S)-Dihydroorotate + Ubiquinone-8 -> Orotate + Ubiquinol-8  (cytoplasm)
   Genes: AtDm6_3508

4. Orotate phosphoribosyltransferase, EC 2.4.2.10
   Orotate + 5-Phospho-alpha-D-ribose 1-diphosphate -> Orotidine 5-phosphate + Diphosphate  (cytoplasm)
   Genes: AtDm6_2852 or AtDm6_2634

5. Orotidine-5'-phosphate decarboxylase, EC 4.1.1.23
   H+ + Orotidine 5-phosphate -> CO2 + UMP  (cytoplasm)
   Genes: AtDm6_1890

6. Dihydroorotic acid (menaquinone-8), EC 1.3.98.1
   (S)-Dihydroorotate + Menaquinone 8 -> Menaquinol 8 + Orotate  (cytoplasm)
   Genes: AtDm6_3508